# Glul (glutamate-ammonia ligase)

Organism: Mus musculus
Source: PhosphoSitePlus regulatory sites

Modified sites with a known effect (1):
- T301 phosphorylation: LDNARRLtGFHETSN | function: enzymatic activity, inhibited | PMID 31178690

Protein type: Amino Acid Metabolism - alanine, aspartate and glutamate; Amino Acid Metabolism - arginine and proline; EC 4.1.1.15; EC 6.3.1.2; Energy Metabolism - nitrogen; Ligase
UniProt: P15105
